Beta-oxidation pathway in Mycobacterium tuberculosis
Subsystem of Rienksma2014 - Genome-scale constraint-based metabolic model of M.tuberculosis (BioModels MODEL1411110000), a genome-scale metabolic model of Mycobacterium tuberculosis. It holds 19 reactions and 60 genes.

1. BO14
   H2O + CoA + NAD+ + FAD + Oleoyl-CoA -> H+ + Acetyl-CoA + NADH + FADH2 + cis-9-Hexadecenoyl-CoA  (cytoplasm)
   Genes: (Rv0131c or Rv0154c or Rv0215c or Rv0231 or Rv0244c or Rv0271c or Rv0400c or Rv0752c or Rv0873 or Rv0972c or Rv0975c or Rv1467c or Rv1679 or Rv1933c or Rv1934c or Rv2724c or Rv2789c or Rv3061c or Rv3139 or Rv3140 or Rv3274c or Rv3562 or Rv3563 or Rv3564 or Rv3573c or Rv3761c or Rv3797 or Rv0672 or Rv2500c) and (Rv0222 or Rv0456c or Rv0632c or Rv0673 or Rv0675 or Rv0905 or Rv0971c or Rv1070c or Rv1071c or Rv1141c or Rv1142c or Rv1472 or Rv1935c or Rv2486 or Rv2679 or Rv2831 or Rv3039c or Rv3373 or Rv3374 or Rv3516 or Rv3774) and (Rv0468 or Rv0860 or Rv1715 or Rv1912c or Rv3141) and (Rv0243 or Rv0859 or Rv1074c or Rv1323 or Rv3556c)

2. BO15
   H2O + CoA + NAD+ + FAD + cis-9-Hexadecenoyl-CoA -> H+ + Acetyl-CoA + NADH + FADH2 + CIS-DELTA-5-TETRADECANOYL-COA  (cytoplasm)
   Genes: (Rv0131c or Rv0154c or Rv0215c or Rv0231 or Rv0244c or Rv0271c or Rv0400c or Rv0752c or Rv0873 or Rv0972c or Rv0975c or Rv1467c or Rv1679 or Rv1933c or Rv1934c or Rv2724c or Rv2789c or Rv3061c or Rv3139 or Rv3140 or Rv3274c or Rv3562 or Rv3563 or Rv3564 or Rv3573c or Rv3761c or Rv3797 or Rv0672 or Rv2500c) and (Rv0222 or Rv0456c or Rv0632c or Rv0673 or Rv0675 or Rv0905 or Rv0971c or Rv1070c or Rv1071c or Rv1141c or Rv1142c or Rv1472 or Rv1935c or Rv2486 or Rv2679 or Rv2831 or Rv3039c or Rv3373 or Rv3374 or Rv3516 or Rv3774) and (Rv0468 or Rv0860 or Rv1715 or Rv1912c or Rv3141) and (Rv0243 or Rv0859 or Rv1074c or Rv1323 or Rv3556c)

3. BO16
   H2O + CoA + NAD+ + FAD + CIS-DELTA-5-TETRADECANOYL-COA -> H+ + Acetyl-CoA + NADH + FADH2 + CIS-DELTA-3-DODECANOYL-COA  (cytoplasm)
   Genes: (Rv0131c or Rv0154c or Rv0215c or Rv0231 or Rv0244c or Rv0271c or Rv0400c or Rv0752c or Rv0873 or Rv0972c or Rv0975c or Rv1467c or Rv1679 or Rv1933c or Rv1934c or Rv2724c or Rv2789c or Rv3061c or Rv3139 or Rv3140 or Rv3274c or Rv3562 or Rv3563 or Rv3564 or Rv3573c or Rv3761c or Rv3797 or Rv0672 or Rv2500c) and (Rv0222 or Rv0456c or Rv0632c or Rv0673 or Rv0675 or Rv0905 or Rv0971c or Rv1070c or Rv1071c or Rv1141c or Rv1142c or Rv1472 or Rv1935c or Rv2486 or Rv2679 or Rv2831 or Rv3039c or Rv3373 or Rv3374 or Rv3516 or Rv3774) and (Rv0468 or Rv0860 or Rv1715 or Rv1912c or Rv3141) and (Rv0243 or Rv0859 or Rv1074c or Rv1323 or Rv3556c)

4. BO17
   CIS-DELTA-3-DODECANOYL-COA -> TRANS-DELTA-2-DODECANOYL-COA  (cytoplasm)
   Genes: (Rv0131c or Rv0154c or Rv0215c or Rv0231 or Rv0244c or Rv0271c or Rv0400c or Rv0752c or Rv0873 or Rv0972c or Rv0975c or Rv1467c or Rv1679 or Rv1933c or Rv1934c or Rv2724c or Rv2789c or Rv3061c or Rv3139 or Rv3140 or Rv3274c or Rv3562 or Rv3563 or Rv3564 or Rv3573c or Rv3761c or Rv3797 or Rv0672 or Rv2500c) and (Rv0222 or Rv0456c or Rv0632c or Rv0673 or Rv0675 or Rv0905 or Rv0971c or Rv1070c or Rv1071c or Rv1141c or Rv1142c or Rv1472 or Rv1935c or Rv2486 or Rv2679 or Rv2831 or Rv3039c or Rv3373 or Rv3374 or Rv3516 or Rv3774) and (Rv0468 or Rv0860 or Rv1715 or Rv1912c or Rv3141) and (Rv0243 or Rv0859 or Rv1074c or Rv1323 or Rv3556c)

5. BO18
   H2O + TRANS-DELTA-2-DODECANOYL-COA -> TRANSDELTA2HYDROXYDODECANOYLCOA  (cytoplasm)
   Genes: (Rv0131c or Rv0154c or Rv0215c or Rv0231 or Rv0244c or Rv0271c or Rv0400c or Rv0752c or Rv0873 or Rv0972c or Rv0975c or Rv1467c or Rv1679 or Rv1933c or Rv1934c or Rv2724c or Rv2789c or Rv3061c or Rv3139 or Rv3140 or Rv3274c or Rv3562 or Rv3563 or Rv3564 or Rv3573c or Rv3761c or Rv3797 or Rv0672 or Rv2500c) and (Rv0222 or Rv0456c or Rv0632c or Rv0673 or Rv0675 or Rv0905 or Rv0971c or Rv1070c or Rv1071c or Rv1141c or Rv1142c or Rv1472 or Rv1935c or Rv2486 or Rv2679 or Rv2831 or Rv3039c or Rv3373 or Rv3374 or Rv3516 or Rv3774) and (Rv0468 or Rv0860 or Rv1715 or Rv1912c or Rv3141) and (Rv0243 or Rv0859 or Rv1074c or Rv1323 or Rv3556c)

6. BO19
   H+ + NADH + TRANSDELTA2HYDROXYDODECANOYLCOA -> H2O + NAD+ + Lauroyl-CoA  (cytoplasm)
   Genes: (Rv0131c or Rv0154c or Rv0215c or Rv0231 or Rv0244c or Rv0271c or Rv0400c or Rv0752c or Rv0873 or Rv0972c or Rv0975c or Rv1467c or Rv1679 or Rv1933c or Rv1934c or Rv2724c or Rv2789c or Rv3061c or Rv3139 or Rv3140 or Rv3274c or Rv3562 or Rv3563 or Rv3564 or Rv3573c or Rv3761c or Rv3797 or Rv0672 or Rv2500c) and (Rv0222 or Rv0456c or Rv0632c or Rv0673 or Rv0675 or Rv0905 or Rv0971c or Rv1070c or Rv1071c or Rv1141c or Rv1142c or Rv1472 or Rv1935c or Rv2486 or Rv2679 or Rv2831 or Rv3039c or Rv3373 or Rv3374 or Rv3516 or Rv3774) and (Rv0468 or Rv0860 or Rv1715 or Rv1912c or Rv3141) and (Rv0243 or Rv0859 or Rv1074c or Rv1323 or Rv3556c)

7. BO9
   H2O + CoA + NAD+ + FAD + Lauroyl-CoA -> H+ + Acetyl-CoA + NADH + FADH2 + Decanoyl-CoA  (cytoplasm)
   Genes: (Rv0131c or Rv0154c or Rv0215c or Rv0231 or Rv0244c or Rv0271c or Rv0400c or Rv0752c or Rv0873 or Rv0972c or Rv0975c or Rv1467c or Rv1679 or Rv1933c or Rv1934c or Rv2724c or Rv2789c or Rv3061c or Rv3139 or Rv3140 or Rv3274c or Rv3562 or Rv3563 or Rv3564 or Rv3573c or Rv3761c or Rv3797 or Rv0672 or Rv2500c) and (Rv0222 or Rv0456c or Rv0632c or Rv0673 or Rv0675 or Rv0905 or Rv0971c or Rv1070c or Rv1071c or Rv1141c or Rv1142c or Rv1472 or Rv1935c or Rv2486 or Rv2679 or Rv2831 or Rv3039c or Rv3373 or Rv3374 or Rv3516 or Rv3774) and (Rv0468 or Rv0860 or Rv1715 or Rv1912c or Rv3141) and (Rv0243 or Rv0859 or Rv1074c or Rv1323 or Rv3556c)

8. BO10
   H2O + CoA + NAD+ + FAD + Decanoyl-CoA -> H+ + Acetyl-CoA + NADH + FADH2 + Octanoyl-CoA  (cytoplasm)
   Genes: (Rv0131c or Rv0154c or Rv0215c or Rv0231 or Rv0244c or Rv0271c or Rv0400c or Rv0752c or Rv0873 or Rv0972c or Rv0975c or Rv1467c or Rv1679 or Rv1933c or Rv1934c or Rv2724c or Rv2789c or Rv3061c or Rv3139 or Rv3140 or Rv3274c or Rv3562 or Rv3563 or Rv3564 or Rv3573c or Rv3761c or Rv3797 or Rv0672 or Rv2500c) and (Rv0222 or Rv0456c or Rv0632c or Rv0673 or Rv0675 or Rv0905 or Rv0971c or Rv1070c or Rv1071c or Rv1141c or Rv1142c or Rv1472 or Rv1935c or Rv2486 or Rv2679 or Rv2831 or Rv3039c or Rv3373 or Rv3374 or Rv3516 or Rv3774) and (Rv0468 or Rv0860 or Rv1715 or Rv1912c or Rv3141) and (Rv0243 or Rv0859 or Rv1074c or Rv1323 or Rv3556c)

9. BO11
   H2O + CoA + NAD+ + FAD + Octanoyl-CoA -> H+ + Acetyl-CoA + NADH + FADH2 + Hexanoyl-CoA  (cytoplasm)
   Genes: (Rv0131c or Rv0154c or Rv0215c or Rv0231 or Rv0244c or Rv0271c or Rv0400c or Rv0752c or Rv0873 or Rv0972c or Rv0975c or Rv1467c or Rv1679 or Rv1933c or Rv1934c or Rv2724c or Rv2789c or Rv3061c or Rv3139 or Rv3140 or Rv3274c or Rv3562 or Rv3563 or Rv3564 or Rv3573c or Rv3761c or Rv3797 or Rv0672 or Rv2500c) and (Rv0222 or Rv0456c or Rv0632c or Rv0673 or Rv0675 or Rv0905 or Rv0971c or Rv1070c or Rv1071c or Rv1141c or Rv1142c or Rv1472 or Rv1935c or Rv2486 or Rv2679 or Rv2831 or Rv3039c or Rv3373 or Rv3374 or Rv3516 or Rv3774) and (Rv0468 or Rv0860 or Rv1715 or Rv1912c or Rv3141) and (Rv0243 or Rv0859 or Rv1074c or Rv1323 or Rv3556c)

10. BO12
   H2O + CoA + NAD+ + FAD + Hexanoyl-CoA -> H+ + Acetyl-CoA + NADH + FADH2 + Butanoyl-CoA  (cytoplasm)
   Genes: (Rv0131c or Rv0154c or Rv0215c or Rv0231 or Rv0244c or Rv0271c or Rv0400c or Rv0752c or Rv0873 or Rv0972c or Rv0975c or Rv1467c or Rv1679 or Rv1933c or Rv1934c or Rv2724c or Rv2789c or Rv3061c or Rv3139 or Rv3140 or Rv3274c or Rv3562 or Rv3563 or Rv3564 or Rv3573c or Rv3761c or Rv3797 or Rv0672 or Rv2500c) and (Rv0222 or Rv0456c or Rv0632c or Rv0673 or Rv0675 or Rv0905 or Rv0971c or Rv1070c or Rv1071c or Rv1141c or Rv1142c or Rv1472 or Rv1935c or Rv2486 or Rv2679 or Rv2831 or Rv3039c or Rv3373 or Rv3374 or Rv3516 or Rv3774) and (Rv0468 or Rv0860 or Rv1715 or Rv1912c or Rv3141) and (Rv0243 or Rv0859 or Rv1074c or Rv1323 or Rv3556c)

11. BO13
   H2O + CoA + NAD+ + FAD + Butanoyl-CoA -> H+ + 2 Acetyl-CoA + NADH + FADH2  (cytoplasm)
   Genes: (Rv0131c or Rv0154c or Rv0215c or Rv0231 or Rv0244c or Rv0271c or Rv0400c or Rv0752c or Rv0873 or Rv0972c or Rv0975c or Rv1467c or Rv1679 or Rv1933c or Rv1934c or Rv2724c or Rv2789c or Rv3061c or Rv3139 or Rv3140 or Rv3274c or Rv3562 or Rv3563 or Rv3564 or Rv3573c or Rv3761c or Rv3797 or Rv0672 or Rv2500c) and (Rv0222 or Rv0456c or Rv0632c or Rv0673 or Rv0675 or Rv0905 or Rv0971c or Rv1070c or Rv1071c or Rv1141c or Rv1142c or Rv1472 or Rv1935c or Rv2486 or Rv2679 or Rv2831 or Rv3039c or Rv3373 or Rv3374 or Rv3516 or Rv3774) and (Rv0468 or Rv0860 or Rv1715 or Rv1912c or Rv3141) and (Rv0243 or Rv0859 or Rv1074c or Rv1323 or Rv3556c)

12. BO1
   H2O + CoA + NAD+ + FAD + octacosanoyl-COA -> H+ + Acetyl-CoA + NADH + hexacosanoyl-CoA + FADH2  (cytoplasm)
   Genes: (Rv0131c or Rv0154c or Rv0215c or Rv0231 or Rv0244c or Rv0271c or Rv0400c or Rv0752c or Rv0873 or Rv0972c or Rv0975c or Rv1467c or Rv1679 or Rv1933c or Rv1934c or Rv2724c or Rv2789c or Rv3061c or Rv3139 or Rv3140 or Rv3274c or Rv3562 or Rv3563 or Rv3564 or Rv3573c or Rv3761c or Rv3797 or Rv0672 or Rv2500c) and (Rv0222 or Rv0456c or Rv0632c or Rv0673 or Rv0675 or Rv0905 or Rv0971c or Rv1070c or Rv1071c or Rv1141c or Rv1142c or Rv1472 or Rv1935c or Rv2486 or Rv2679 or Rv2831 or Rv3039c or Rv3373 or Rv3374 or Rv3516 or Rv3774) and (Rv0468 or Rv0860 or Rv1715 or Rv1912c or Rv3141) and (Rv0243 or Rv0859 or Rv1074c or Rv1323 or Rv3556c)

13. BO2
   H2O + CoA + NAD+ + FAD + hexacosanoyl-CoA -> H+ + Acetyl-CoA + NADH + Tetracosanoyl-CoA + FADH2  (cytoplasm)
   Genes: (Rv0131c or Rv0154c or Rv0215c or Rv0231 or Rv0244c or Rv0271c or Rv0400c or Rv0752c or Rv0873 or Rv0972c or Rv0975c or Rv1467c or Rv1679 or Rv1933c or Rv1934c or Rv2724c or Rv2789c or Rv3061c or Rv3139 or Rv3140 or Rv3274c or Rv3562 or Rv3563 or Rv3564 or Rv3573c or Rv3761c or Rv3797 or Rv0672 or Rv2500c) and (Rv0222 or Rv0456c or Rv0632c or Rv0673 or Rv0675 or Rv0905 or Rv0971c or Rv1070c or Rv1071c or Rv1141c or Rv1142c or Rv1472 or Rv1935c or Rv2486 or Rv2679 or Rv2831 or Rv3039c or Rv3373 or Rv3374 or Rv3516 or Rv3774) and (Rv0468 or Rv0860 or Rv1715 or Rv1912c or Rv3141) and (Rv0243 or Rv0859 or Rv1074c or Rv1323 or Rv3556c)

14. BO3
   H2O + CoA + NAD+ + FAD + Tetracosanoyl-CoA -> H+ + Acetyl-CoA + NADH + Docosanoyl-CoA + FADH2  (cytoplasm)
   Genes: (Rv0131c or Rv0154c or Rv0215c or Rv0231 or Rv0244c or Rv0271c or Rv0400c or Rv0752c or Rv0873 or Rv0972c or Rv0975c or Rv1467c or Rv1679 or Rv1933c or Rv1934c or Rv2724c or Rv2789c or Rv3061c or Rv3139 or Rv3140 or Rv3274c or Rv3562 or Rv3563 or Rv3564 or Rv3573c or Rv3761c or Rv3797 or Rv0672 or Rv2500c) and (Rv0222 or Rv0456c or Rv0632c or Rv0673 or Rv0675 or Rv0905 or Rv0971c or Rv1070c or Rv1071c or Rv1141c or Rv1142c or Rv1472 or Rv1935c or Rv2486 or Rv2679 or Rv2831 or Rv3039c or Rv3373 or Rv3374 or Rv3516 or Rv3774) and (Rv0468 or Rv0860 or Rv1715 or Rv1912c or Rv3141) and (Rv0243 or Rv0859 or Rv1074c or Rv1323 or Rv3556c)

15. BO4
   H2O + CoA + NAD+ + FAD + Docosanoyl-CoA -> H+ + Acetyl-CoA + NADH + Eicosanoyl-CoA + FADH2  (cytoplasm)
   Genes: (Rv0131c or Rv0154c or Rv0215c or Rv0231 or Rv0244c or Rv0271c or Rv0400c or Rv0752c or Rv0873 or Rv0972c or Rv0975c or Rv1467c or Rv1679 or Rv1933c or Rv1934c or Rv2724c or Rv2789c or Rv3061c or Rv3139 or Rv3140 or Rv3274c or Rv3562 or Rv3563 or Rv3564 or Rv3573c or Rv3761c or Rv3797 or Rv0672 or Rv2500c) and (Rv0222 or Rv0456c or Rv0632c or Rv0673 or Rv0675 or Rv0905 or Rv0971c or Rv1070c or Rv1071c or Rv1141c or Rv1142c or Rv1472 or Rv1935c or Rv2486 or Rv2679 or Rv2831 or Rv3039c or Rv3373 or Rv3374 or Rv3516 or Rv3774) and (Rv0468 or Rv0860 or Rv1715 or Rv1912c or Rv3141) and (Rv0243 or Rv0859 or Rv1074c or Rv1323 or Rv3556c)

16. BO5
   H2O + CoA + NAD+ + FAD + Eicosanoyl-CoA -> H+ + Acetyl-CoA + NADH + Stearoyl-CoA + FADH2  (cytoplasm)
   Genes: (Rv0131c or Rv0154c or Rv0215c or Rv0231 or Rv0244c or Rv0271c or Rv0400c or Rv0752c or Rv0873 or Rv0972c or Rv0975c or Rv1467c or Rv1679 or Rv1933c or Rv1934c or Rv2724c or Rv2789c or Rv3061c or Rv3139 or Rv3140 or Rv3274c or Rv3562 or Rv3563 or Rv3564 or Rv3573c or Rv3761c or Rv3797 or Rv0672 or Rv2500c) and (Rv0222 or Rv0456c or Rv0632c or Rv0673 or Rv0675 or Rv0905 or Rv0971c or Rv1070c or Rv1071c or Rv1141c or Rv1142c or Rv1472 or Rv1935c or Rv2486 or Rv2679 or Rv2831 or Rv3039c or Rv3373 or Rv3374 or Rv3516 or Rv3774) and (Rv0468 or Rv0860 or Rv1715 or Rv1912c or Rv3141) and (Rv0243 or Rv0859 or Rv1074c or Rv1323 or Rv3556c)

17. BO6
   H2O + CoA + NAD+ + FAD + Stearoyl-CoA -> H+ + Acetyl-CoA + NADH + Palmitoyl-CoA + FADH2  (cytoplasm)
   Genes: (Rv0131c or Rv0154c or Rv0215c or Rv0231 or Rv0244c or Rv0271c or Rv0400c or Rv0752c or Rv0873 or Rv0972c or Rv0975c or Rv1467c or Rv1679 or Rv1933c or Rv1934c or Rv2724c or Rv2789c or Rv3061c or Rv3139 or Rv3140 or Rv3274c or Rv3562 or Rv3563 or Rv3564 or Rv3573c or Rv3761c or Rv3797 or Rv0672 or Rv2500c) and (Rv0222 or Rv0456c or Rv0632c or Rv0673 or Rv0675 or Rv0905 or Rv0971c or Rv1070c or Rv1071c or Rv1141c or Rv1142c or Rv1472 or Rv1935c or Rv2486 or Rv2679 or Rv2831 or Rv3039c or Rv3373 or Rv3374 or Rv3516 or Rv3774) and (Rv0468 or Rv0860 or Rv1715 or Rv1912c or Rv3141) and (Rv0243 or Rv0859 or Rv1074c or Rv1323 or Rv3556c)

18. BO7
   H2O + CoA + NAD+ + Palmitoyl-CoA + FAD -> H+ + Acetyl-CoA + NADH + FADH2 + Tetradecanoyl-CoA  (cytoplasm)
   Genes: (Rv0131c or Rv0154c or Rv0215c or Rv0231 or Rv0244c or Rv0271c or Rv0400c or Rv0752c or Rv0873 or Rv0972c or Rv0975c or Rv1467c or Rv1679 or Rv1933c or Rv1934c or Rv2724c or Rv2789c or Rv3061c or Rv3139 or Rv3140 or Rv3274c or Rv3562 or Rv3563 or Rv3564 or Rv3573c or Rv3761c or Rv3797 or Rv0672 or Rv2500c) and (Rv0222 or Rv0456c or Rv0632c or Rv0673 or Rv0675 or Rv0905 or Rv0971c or Rv1070c or Rv1071c or Rv1141c or Rv1142c or Rv1472 or Rv1935c or Rv2486 or Rv2679 or Rv2831 or Rv3039c or Rv3373 or Rv3374 or Rv3516 or Rv3774) and (Rv0468 or Rv0860 or Rv1715 or Rv1912c or Rv3141) and (Rv0243 or Rv0859 or Rv1074c or Rv1323 or Rv3556c)

19. BO8
   H2O + CoA + NAD+ + FAD + Tetradecanoyl-CoA -> H+ + Acetyl-CoA + NADH + FADH2 + Lauroyl-CoA  (cytoplasm)
   Genes: (Rv0131c or Rv0154c or Rv0215c or Rv0231 or Rv0244c or Rv0271c or Rv0400c or Rv0752c or Rv0873 or Rv0972c or Rv0975c or Rv1467c or Rv1679 or Rv1933c or Rv1934c or Rv2724c or Rv2789c or Rv3061c or Rv3139 or Rv3140 or Rv3274c or Rv3562 or Rv3563 or Rv3564 or Rv3573c or Rv3761c or Rv3797 or Rv0672 or Rv2500c) and (Rv0222 or Rv0456c or Rv0632c or Rv0673 or Rv0675 or Rv0905 or Rv0971c or Rv1070c or Rv1071c or Rv1141c or Rv1142c or Rv1472 or Rv1935c or Rv2486 or Rv2679 or Rv2831 or Rv3039c or Rv3373 or Rv3374 or Rv3516 or Rv3774) and (Rv0468 or Rv0860 or Rv1715 or Rv1912c or Rv3141) and (Rv0243 or Rv0859 or Rv1074c or Rv1323 or Rv3556c)